G08421 (cpd29784) in ModelSEED biochemistry

Formed in:
- H2O + G13033 <=> N-Acetyl-D-chondrosamine + G08421 (rxn31349, EC 3.2.1.52)
- H2O + G06780 <=> N-Acetyl-D-chondrosamine + G08421 (rxn31350, EC 3.2.1.52)